Transport systems of one family in the Transporter Classification Database (Transmembrane 1-electron transfer carriers).

The H2-methylene THF reductase electron transfer chain. Only the following constituents were found in the NCBI protein database: (1) CoB-CoM heterodisulfide reductase and its iron-sulfur subunit: subunit A2 and subunit B, and the 5,10-methylene THF reductase (NADPH) with acc#s SCM80793.1, SCM80794.1 and SSCM80790.1.
  Example: H2-methylene THF reductase electron transfer chain of uncultured Sporomusa sp.
  Substrates: dihydrogen, electron
  Proteins: SCM80793.1 - CoB--CoM heterodisulfide reductase iron-sulfur subunit A 2 - uncultured Sporomusa sp.; SCM80794.1 - CoB--CoM heterodisulfide reductase subunit B - uncultured Sporomusa sp.; SCM80790.1 - Methylenetetrahydrofolate reductase - uncultured Sporomusa sp.

Name of this entry: The Acetogenic Electron Transfer Chain (A-ETC) Family (TC 5.B.16).